L-threonine biosynthesis in Aquifex aeolicus (strain VF5)

Class: Amino-acid biosynthesis

Sub-pathway: L-threonine from L-aspartate
Step 1 of 5: Aspartokinase, gene lysC (aq_1152), UniProt O67221, EC 2.7.2.4
  L-aspartate + ATP = 4-phospho-L-aspartate + ADP [RHEA:23776]
Step 2 of 5: Aspartate-semialdehyde dehydrogenase, gene asd (aq_1866), UniProt O67716, EC 1.2.1.11
  L-aspartate 4-semialdehyde + phosphate + NADP(+) = 4-phospho-L-aspartate + NADPH + H(+) [RHEA:24284]
  Evidence for the pathway: by sequence model
Step 4 of 5: Homoserine kinase, gene thrB (aq_1309), UniProt O67332, EC 2.7.1.39
  L-homoserine + ATP = O-phospho-L-homoserine + ADP + H(+) [RHEA:13985]
  Location: Cytoplasm
